Putative penicillin acylase (SCATT_21780)

Organism: not recorded
Cofactors: Calcium
EC: 3.5.1.11

Reactions catalysed:
Penicillin + Water <=> Carboxylate + 6-Aminopenicillanic acid